Organism: Geobacter metallireducens (strain ATCC 53774 / DSM 7210 / GS-15)

Sub-pathway: 1-deoxy-D-xylulose 5-phosphate from D-glyceraldehyde 3-phosphate and pyruvate
Step 1 of 1: 1-deoxy-D-xylulose-5-phosphate synthase 1, gene dxs1 (Gmet_1934), UniProt Q39UB1, EC 2.2.1.7
  D-glyceraldehyde 3-phosphate + pyruvate + H(+) = 1-deoxy-D-xylulose 5-phosphate + CO2 [RHEA:12605]
  Cofactors: Mg(2+), thiamine diphosphate
  Function: Catalyzes the acyloin condensation reaction between C atoms 2 and 3 of pyruvate and glyceraldehyde 3-phosphate to yield 1-deoxy-D-xylulose-5-phosphate (DXP).
  Evidence for the pathway: by sequence model
Step 1 of 1: 1-deoxy-D-xylulose-5-phosphate synthase 2, gene dxs2 (Gmet_2822), UniProt Q39RT4, EC 2.2.1.7
  D-glyceraldehyde 3-phosphate + pyruvate + H(+) = 1-deoxy-D-xylulose 5-phosphate + CO2 [RHEA:12605]
  Cofactors: Mg(2+), thiamine diphosphate
  Function: Catalyzes the acyloin condensation reaction between C atoms 2 and 3 of pyruvate and glyceraldehyde 3-phosphate to yield 1-deoxy-D-xylulose-5-phosphate (DXP).
  Evidence for the pathway: by sequence model

Pathway: 1-deoxy-D-xylulose 5-phosphate biosynthesis (metabolic intermediate biosynthesis) in Geobacter metallireducens (strain ATCC 53774 / DSM 7210 / GS-15).
